Candidate Homo sapiens genes, from OCR of the figure and alias matching: OGT, OGA, RUNX2
Candidate Mus musculus genes, from OCR of the figure and alias matching: Hk, Ogt, Oga, Runx2

Caption: VSMC, vascular smooth muscle cell; O-GlcNAc, O-linked β-N-acetylglucosamine; GLUT, glucose transporter; HK, hexokinase; GFAT, glutamine:fructose 6-phosphate amidotransferase; UDP-GlcNAc, UDP-β-D-N-acetylglucosamine; OGT, O-GlcNAc transferase; OGA, O-GlcNAcase; NF-κB, nuclear factor κB; Runx2, runt-related transcription factor 2; glucose-6-P, glucose-6-phosphate; fructose-6-p, fructose-6-phosphate; glucosamine-6-p, glucosamine-6-phosphate.
Paper: Regulatory Effects of O-GlcNAcylation in Vascular Smooth Muscle Cells on Diabetic Vasculopathy. Chang Hyun Byon, et al. J Lipid Atheroscler. 2020 May;9(2):243-254. PMC7379086, F2
Pathway figure: Regulatory Effects of O-GlcNAcylation in Vascular Smooth Muscle Cells on Diabetic Vasculopathy
